Relations of Homo sapiens IL17REL in Comparative Toxicogenomics Database, through Pathway Commons

IL17REL is affected by Indeno[1,2,3-cd]pyrene [PMID 32251684]; Licochalcone B [PMID 33647349]; S-(1,2-dichlorovinyl)-L-cysteine [PMID 35811015]; all-trans-retinoic acid [PMID 31600526]; benzo[a]pyrene [PMID 27901495]; benzo[e]pyrene [PMID 30157460]; bisphenol A [PMID 31601247]; lipopolysaccharide [PMID 35811015]; methapyrilene [PMID 30157460]; picene [PMID 32251684]; valproic acid [PMID 29154799].